Possible Homo sapiens genes, matched automatically to the figure's text: MBL2, MASP1, MASP2, C2, C3, C5, C7, C6, C9
Possible Mus musculus genes, matched automatically to the figure's text: C4bp, Mbl2, Masp1, Masp2, C2, C3, C7, C6, C9

Caption: Multiple components of the complement activation pathways are glycosylated with Lea. For simplicity, only select components in the pathways are shown. Glycoproteins enriched by BambL or anti-Lea are colored in red.
Paper: Prevaccination Glycan Markers of Response to an Influenza Vaccine Implicate the Complement Pathway. Rui Qin, et al. J Proteome Res. 2022 Aug 5;21(8):1974-1985. PMC9361353, F4
Pathway figure: Prevaccination Glycan Markers of Response to an Influenza Vaccine Implicate the Complement Pathway
